Fatty acid beta-oxidation in Salmonella gallinarum (strain 287/91 / NCTC 13346)

Class: Lipid metabolism

Member: Fatty acid oxidation complex subunit alpha, gene fadB (SG3469), UniProt B5RFL6, EC 4.2.1.17, 5.1.2.3, 5.3.3.8, 1.1.1.35
  a (3S)-3-hydroxyacyl-CoA + NAD(+) = a 3-oxoacyl-CoA + NADH + H(+) [RHEA:22432]
  a (3S)-3-hydroxyacyl-CoA = a (2E)-enoyl-CoA + H2O [RHEA:16105]
  a 4-saturated-(3S)-3-hydroxyacyl-CoA = a (3E)-enoyl-CoA + H2O [RHEA:20724]
  (3S)-3-hydroxybutanoyl-CoA = (3R)-3-hydroxybutanoyl-CoA [RHEA:21760]
  a (3Z)-enoyl-CoA = a 4-saturated (2E)-enoyl-CoA [RHEA:45900]
  a (3E)-enoyl-CoA = a 4-saturated (2E)-enoyl-CoA [RHEA:45228]
  Function: Involved in the aerobic and anaerobic degradation of long-chain fatty acids via beta-oxidation cycle. Catalyzes the formation of 3-oxoacyl-CoA from enoyl-CoA via L-3-hydroxyacyl-CoA. It can also use D-3-hydroxyacyl-CoA and cis-3-enoyl-CoA as substrate.
  Evidence for the pathway: by sequence model
Member: Fatty acid oxidation complex subunit alpha, gene fadJ (SG2418), UniProt B5RCL3, EC 4.2.1.17, 5.1.2.3, 1.1.1.35
  a (3S)-3-hydroxyacyl-CoA = a (2E)-enoyl-CoA + H2O [RHEA:16105]
  a 4-saturated-(3S)-3-hydroxyacyl-CoA = a (3E)-enoyl-CoA + H2O [RHEA:20724]
  a (3S)-3-hydroxyacyl-CoA + NAD(+) = a 3-oxoacyl-CoA + NADH + H(+) [RHEA:22432]
  (3S)-3-hydroxybutanoyl-CoA = (3R)-3-hydroxybutanoyl-CoA [RHEA:21760]
  Location: Cytoplasm
  Evidence for the pathway: by sequence model
